HBEGF (heparin-binding EGF-like growth factor)
Signalling relations curated in SPIKE. Organism: Homo sapiens.

- Upstream: AP-1_I activates (+) HBEGF by transcription regulation [Park 1999, PMID 10444406]
- Interacts with: S100A4 [PMID 19740107]